CDKL1: pathway-derived functional interactions
Reactome functional interaction network. Organism: Homo sapiens.

- CDKL1 is acted on by [expression control] EP300, MEF2A, MEF2C.